Multiscale mechanical-adapted hydrogel for the repair of IVDD
PMC11889691

Possible Homo sapiens genes, matched automatically to the figure's text: IVD, MT-CO2, MMP3, MMP9, MMP13
